Pathway figure: Filia's role in ensuring euploidy of early cleavage embryos
Paper: Role of Filia, a maternal effect gene, in maintaining euploidy during cleavage-stage mouse embryogenesis. Ping Zheng, et al. Proc Natl Acad Sci U S A. 2009 May 5;106(18):7473-7478. PMC2678599, F7
Candidate Homo sapiens genes, from OCR of the figure and alias matching: RHOA, PLK1, AURKA

Caption: Model of Filia's role in ensuring euploidy of early cleavage embryos. Filia regulates the proper localization of AURKA and γ-tubulin to the MTOC via RhoA/ROCK signaling, as well as PLK1 via a RhoA-independent pathway. Concomitantly, Filia is required for the placement of MAD2 to kinetochores, to enable the function of the SAC. Thus, Filia serves as an upstream spatiotemporal regulator of mitotic kinases and the SAC to ensure fidelity of chromosome segregation and genomic stability in cleavage-stage mouse embryogenesis.
